4-(5-benzo(1,3)dioxol-5-yl-4-pyridin-2-yl-1H-imidazol-2-yl)benzamide (part 65 of 119)
Homo sapiens, Comparative Toxicogenomics Database, MeSH C459179

- [NOG protein co-treated with Phenylmercuric Acetate co-treated with dorsomorphin co-treated with 4-(5-benzo(1,3)dioxol-5-yl-4-pyridin-2-yl-1H-imidazol-2-yl)benzamide] results in decreased expression of MED30 mRNA (PMID 27188386)
- [NOG protein co-treated with trichostatin A co-treated with dorsomorphin co-treated with 4-(5-benzo(1,3)dioxol-5-yl-4-pyridin-2-yl-1H-imidazol-2-yl)benzamide] results in decreased expression of MED30 mRNA (PMID 27188386)
- [NOG protein co-treated with Phenylmercuric Acetate co-treated with dorsomorphin co-treated with 4-(5-benzo(1,3)dioxol-5-yl-4-pyridin-2-yl-1H-imidazol-2-yl)benzamide] results in decreased expression of MED6 mRNA (PMID 27188386)
- [NOG protein co-treated with Valproic Acid co-treated with dorsomorphin co-treated with 4-(5-benzo(1,3)dioxol-5-yl-4-pyridin-2-yl-1H-imidazol-2-yl)benzamide] results in decreased expression of MED6 mRNA (PMID 27188386)
- [NOG protein co-treated with entinostat co-treated with dorsomorphin co-treated with 4-(5-benzo(1,3)dioxol-5-yl-4-pyridin-2-yl-1H-imidazol-2-yl)benzamide] results in increased expression of MEDAG mRNA (PMID 27188386)
- [NOG protein co-treated with Thimerosal co-treated with dorsomorphin co-treated with 4-(5-benzo(1,3)dioxol-5-yl-4-pyridin-2-yl-1H-imidazol-2-yl)benzamide] results in decreased expression of MEDAG mRNA (PMID 27188386)
- [NOG protein co-treated with Phenylmercuric Acetate co-treated with dorsomorphin co-treated with 4-(5-benzo(1,3)dioxol-5-yl-4-pyridin-2-yl-1H-imidazol-2-yl)benzamide] results in decreased expression of MEF2A mRNA (PMID 27188386)
- [NOG protein co-treated with Valproic Acid co-treated with dorsomorphin co-treated with 4-(5-benzo(1,3)dioxol-5-yl-4-pyridin-2-yl-1H-imidazol-2-yl)benzamide] results in decreased expression of MEF2A mRNA (PMID 27188386)
- [NOG protein co-treated with Panobinostat co-treated with dorsomorphin co-treated with 4-(5-benzo(1,3)dioxol-5-yl-4-pyridin-2-yl-1H-imidazol-2-yl)benzamide] results in increased expression of MEF2C mRNA (PMID 27188386)
- [NOG protein co-treated with Phenylmercuric Acetate co-treated with dorsomorphin co-treated with 4-(5-benzo(1,3)dioxol-5-yl-4-pyridin-2-yl-1H-imidazol-2-yl)benzamide] results in increased expression of MEF2C mRNA (PMID 27188386)
- [NOG protein co-treated with trichostatin A co-treated with dorsomorphin co-treated with 4-(5-benzo(1,3)dioxol-5-yl-4-pyridin-2-yl-1H-imidazol-2-yl)benzamide] results in increased expression of MEF2C mRNA (PMID 27188386)
- [NOG protein co-treated with Valproic Acid co-treated with dorsomorphin co-treated with 4-(5-benzo(1,3)dioxol-5-yl-4-pyridin-2-yl-1H-imidazol-2-yl)benzamide] results in increased expression of MEF2C mRNA (PMID 27188386)
- [NOG protein co-treated with Vorinostat co-treated with dorsomorphin co-treated with 4-(5-benzo(1,3)dioxol-5-yl-4-pyridin-2-yl-1H-imidazol-2-yl)benzamide] results in increased expression of MEF2C mRNA (PMID 27188386)
- [NOG protein co-treated with trichostatin A co-treated with dorsomorphin co-treated with 4-(5-benzo(1,3)dioxol-5-yl-4-pyridin-2-yl-1H-imidazol-2-yl)benzamide] results in decreased expression of MEG3 mRNA (PMID 27188386)
- [NOG protein co-treated with Valproic Acid co-treated with dorsomorphin co-treated with 4-(5-benzo(1,3)dioxol-5-yl-4-pyridin-2-yl-1H-imidazol-2-yl)benzamide] results in decreased expression of MEG3 mRNA (PMID 27188386)
- [NOG protein co-treated with entinostat co-treated with dorsomorphin co-treated with 4-(5-benzo(1,3)dioxol-5-yl-4-pyridin-2-yl-1H-imidazol-2-yl)benzamide] results in increased expression of MEGF10 mRNA (PMID 27188386)
- [NOG protein co-treated with mercuric bromide co-treated with dorsomorphin co-treated with 4-(5-benzo(1,3)dioxol-5-yl-4-pyridin-2-yl-1H-imidazol-2-yl)benzamide] results in decreased expression of MEGF10 mRNA (PMID 27188386)
- [NOG protein co-treated with Phenylmercuric Acetate co-treated with dorsomorphin co-treated with 4-(5-benzo(1,3)dioxol-5-yl-4-pyridin-2-yl-1H-imidazol-2-yl)benzamide] results in decreased expression of MEGF10 mRNA (PMID 27188386)
- [NOG protein co-treated with Phenylmercuric Acetate co-treated with dorsomorphin co-treated with 4-(5-benzo(1,3)dioxol-5-yl-4-pyridin-2-yl-1H-imidazol-2-yl)benzamide] results in increased expression of MEGF6 mRNA (PMID 27188386)
- [NOG protein co-treated with Valproic Acid co-treated with dorsomorphin co-treated with 4-(5-benzo(1,3)dioxol-5-yl-4-pyridin-2-yl-1H-imidazol-2-yl)benzamide] results in increased expression of MEGF6 mRNA (PMID 27188386)
- [NOG protein co-treated with mercuric bromide co-treated with dorsomorphin co-treated with 4-(5-benzo(1,3)dioxol-5-yl-4-pyridin-2-yl-1H-imidazol-2-yl)benzamide] results in decreased expression of MEIOB mRNA (PMID 27188386)
- [NOG protein co-treated with p-Chloromercuribenzoic Acid co-treated with dorsomorphin co-treated with 4-(5-benzo(1,3)dioxol-5-yl-4-pyridin-2-yl-1H-imidazol-2-yl)benzamide] results in decreased expression of MEIOB mRNA (PMID 27188386)
- [NOG protein co-treated with Phenylmercuric Acetate co-treated with dorsomorphin co-treated with 4-(5-benzo(1,3)dioxol-5-yl-4-pyridin-2-yl-1H-imidazol-2-yl)benzamide] results in decreased expression of MEIOB mRNA (PMID 27188386)
- [NOG protein co-treated with Phenylmercuric Acetate co-treated with dorsomorphin co-treated with 4-(5-benzo(1,3)dioxol-5-yl-4-pyridin-2-yl-1H-imidazol-2-yl)benzamide] results in decreased expression of MEIOC mRNA (PMID 27188386)
- [NOG protein co-treated with trichostatin A co-treated with dorsomorphin co-treated with 4-(5-benzo(1,3)dioxol-5-yl-4-pyridin-2-yl-1H-imidazol-2-yl)benzamide] results in decreased expression of MEIOC mRNA (PMID 27188386)
- [NOG protein co-treated with entinostat co-treated with dorsomorphin co-treated with 4-(5-benzo(1,3)dioxol-5-yl-4-pyridin-2-yl-1H-imidazol-2-yl)benzamide] results in decreased expression of MEIS1 mRNA (PMID 27188386)
- [NOG protein co-treated with trichostatin A co-treated with dorsomorphin co-treated with 4-(5-benzo(1,3)dioxol-5-yl-4-pyridin-2-yl-1H-imidazol-2-yl)benzamide] results in decreased expression of MEIS1 mRNA (PMID 27188386)
- [NOG protein co-treated with Phenylmercuric Acetate co-treated with dorsomorphin co-treated with 4-(5-benzo(1,3)dioxol-5-yl-4-pyridin-2-yl-1H-imidazol-2-yl)benzamide] results in increased expression of MEIS2 mRNA (PMID 27188386)
- [NOG protein co-treated with trichostatin A co-treated with dorsomorphin co-treated with 4-(5-benzo(1,3)dioxol-5-yl-4-pyridin-2-yl-1H-imidazol-2-yl)benzamide] results in increased expression of MEIS2 mRNA (PMID 27188386)
- [NOG protein co-treated with Valproic Acid co-treated with dorsomorphin co-treated with 4-(5-benzo(1,3)dioxol-5-yl-4-pyridin-2-yl-1H-imidazol-2-yl)benzamide] results in increased expression of MEIS2 mRNA (PMID 27188386)
- [NOG protein co-treated with mercuric bromide co-treated with dorsomorphin co-treated with 4-(5-benzo(1,3)dioxol-5-yl-4-pyridin-2-yl-1H-imidazol-2-yl)benzamide] results in decreased expression of MELTF mRNA (PMID 27188386)
- [NOG protein co-treated with Phenylmercuric Acetate co-treated with dorsomorphin co-treated with 4-(5-benzo(1,3)dioxol-5-yl-4-pyridin-2-yl-1H-imidazol-2-yl)benzamide] results in decreased expression of MELTF mRNA (PMID 27188386)
- [NOG protein co-treated with Valproic Acid co-treated with dorsomorphin co-treated with 4-(5-benzo(1,3)dioxol-5-yl-4-pyridin-2-yl-1H-imidazol-2-yl)benzamide] results in increased expression of MELTF mRNA (PMID 27188386)
- [NOG protein co-treated with Valproic Acid co-treated with dorsomorphin co-treated with 4-(5-benzo(1,3)dioxol-5-yl-4-pyridin-2-yl-1H-imidazol-2-yl)benzamide] results in decreased expression of MELTF-AS1 mRNA (PMID 27188386)
- [Chir 99021 co-treated with 4-(5-benzo(1,3)dioxol-5-yl-4-pyridin-2-yl-1H-imidazol-2-yl)benzamide] results in increased expression of MEOX1 mRNA (PMID 31711903)
- [NOG protein co-treated with belinostat co-treated with dorsomorphin co-treated with 4-(5-benzo(1,3)dioxol-5-yl-4-pyridin-2-yl-1H-imidazol-2-yl)benzamide] results in increased expression of MEOX1 mRNA (PMID 27188386)
- [NOG protein co-treated with entinostat co-treated with dorsomorphin co-treated with 4-(5-benzo(1,3)dioxol-5-yl-4-pyridin-2-yl-1H-imidazol-2-yl)benzamide] results in increased expression of MEOX1 mRNA (PMID 27188386)
- [NOG protein co-treated with mercuric bromide co-treated with dorsomorphin co-treated with 4-(5-benzo(1,3)dioxol-5-yl-4-pyridin-2-yl-1H-imidazol-2-yl)benzamide] results in increased expression of MEOX1 mRNA (PMID 27188386)
- [NOG protein co-treated with Panobinostat co-treated with dorsomorphin co-treated with 4-(5-benzo(1,3)dioxol-5-yl-4-pyridin-2-yl-1H-imidazol-2-yl)benzamide] results in increased expression of MEOX1 mRNA (PMID 27188386)
- [NOG protein co-treated with p-Chloromercuribenzoic Acid co-treated with dorsomorphin co-treated with 4-(5-benzo(1,3)dioxol-5-yl-4-pyridin-2-yl-1H-imidazol-2-yl)benzamide] results in increased expression of MEOX1 mRNA (PMID 27188386)
- [NOG protein co-treated with Phenylmercuric Acetate co-treated with dorsomorphin co-treated with 4-(5-benzo(1,3)dioxol-5-yl-4-pyridin-2-yl-1H-imidazol-2-yl)benzamide] results in increased expression of MEOX1 mRNA (PMID 27188386)
- [NOG protein co-treated with trichostatin A co-treated with dorsomorphin co-treated with 4-(5-benzo(1,3)dioxol-5-yl-4-pyridin-2-yl-1H-imidazol-2-yl)benzamide] results in increased expression of MEOX1 mRNA (PMID 27188386)
- [NOG protein co-treated with Valproic Acid co-treated with dorsomorphin co-treated with 4-(5-benzo(1,3)dioxol-5-yl-4-pyridin-2-yl-1H-imidazol-2-yl)benzamide] results in increased expression of MEOX1 mRNA (PMID 27188386)
- [NOG protein co-treated with Vorinostat co-treated with dorsomorphin co-treated with 4-(5-benzo(1,3)dioxol-5-yl-4-pyridin-2-yl-1H-imidazol-2-yl)benzamide] results in increased expression of MEOX1 mRNA (PMID 27188386)
- Tretinoin inhibits the reaction [[Chir 99021 co-treated with 4-(5-benzo(1,3)dioxol-5-yl-4-pyridin-2-yl-1H-imidazol-2-yl)benzamide] results in increased expression of MEOX1 mRNA] (PMID 31711903)
- [NOG protein co-treated with Valproic Acid co-treated with dorsomorphin co-treated with 4-(5-benzo(1,3)dioxol-5-yl-4-pyridin-2-yl-1H-imidazol-2-yl)benzamide] results in decreased expression of MEPCE mRNA (PMID 27188386)
- [NOG protein co-treated with Phenylmercuric Acetate co-treated with dorsomorphin co-treated with 4-(5-benzo(1,3)dioxol-5-yl-4-pyridin-2-yl-1H-imidazol-2-yl)benzamide] results in decreased expression of MESP1 mRNA (PMID 27188386)
- [Chir 99021 co-treated with 4-(5-benzo(1,3)dioxol-5-yl-4-pyridin-2-yl-1H-imidazol-2-yl)benzamide] results in increased expression of MESP2 mRNA (PMID 31711903)
- Tretinoin inhibits the reaction [[Chir 99021 co-treated with 4-(5-benzo(1,3)dioxol-5-yl-4-pyridin-2-yl-1H-imidazol-2-yl)benzamide] results in increased expression of MESP2 mRNA] (PMID 31711903)
- [NOG protein co-treated with entinostat co-treated with dorsomorphin co-treated with 4-(5-benzo(1,3)dioxol-5-yl-4-pyridin-2-yl-1H-imidazol-2-yl)benzamide] results in decreased expression of MEST mRNA (PMID 27188386)
- [NOG protein co-treated with Phenylmercuric Acetate co-treated with dorsomorphin co-treated with 4-(5-benzo(1,3)dioxol-5-yl-4-pyridin-2-yl-1H-imidazol-2-yl)benzamide] results in increased expression of MET mRNA (PMID 27188386)
- [NOG protein co-treated with Valproic Acid co-treated with dorsomorphin co-treated with 4-(5-benzo(1,3)dioxol-5-yl-4-pyridin-2-yl-1H-imidazol-2-yl)benzamide] results in increased expression of MET mRNA (PMID 27188386)
- [NOG protein co-treated with entinostat co-treated with dorsomorphin co-treated with 4-(5-benzo(1,3)dioxol-5-yl-4-pyridin-2-yl-1H-imidazol-2-yl)benzamide] results in decreased expression of METRN mRNA (PMID 27188386)
- [NOG protein co-treated with Panobinostat co-treated with dorsomorphin co-treated with 4-(5-benzo(1,3)dioxol-5-yl-4-pyridin-2-yl-1H-imidazol-2-yl)benzamide] results in increased expression of METRNL mRNA (PMID 27188386)
- [NOG protein co-treated with Phenylmercuric Acetate co-treated with dorsomorphin co-treated with 4-(5-benzo(1,3)dioxol-5-yl-4-pyridin-2-yl-1H-imidazol-2-yl)benzamide] results in increased expression of METRNL mRNA (PMID 27188386)
- [NOG protein co-treated with trichostatin A co-treated with dorsomorphin co-treated with 4-(5-benzo(1,3)dioxol-5-yl-4-pyridin-2-yl-1H-imidazol-2-yl)benzamide] results in increased expression of METRNL mRNA (PMID 27188386)
- [NOG protein co-treated with Valproic Acid co-treated with dorsomorphin co-treated with 4-(5-benzo(1,3)dioxol-5-yl-4-pyridin-2-yl-1H-imidazol-2-yl)benzamide] results in increased expression of METRNL mRNA (PMID 27188386)
- [NOG protein co-treated with entinostat co-treated with dorsomorphin co-treated with 4-(5-benzo(1,3)dioxol-5-yl-4-pyridin-2-yl-1H-imidazol-2-yl)benzamide] results in decreased expression of METTL21A mRNA (PMID 27188386)
- [NOG protein co-treated with Panobinostat co-treated with dorsomorphin co-treated with 4-(5-benzo(1,3)dioxol-5-yl-4-pyridin-2-yl-1H-imidazol-2-yl)benzamide] results in decreased expression of METTL21A mRNA (PMID 27188386)
- [NOG protein co-treated with Phenylmercuric Acetate co-treated with dorsomorphin co-treated with 4-(5-benzo(1,3)dioxol-5-yl-4-pyridin-2-yl-1H-imidazol-2-yl)benzamide] results in decreased expression of METTL21A mRNA (PMID 27188386)
- [NOG protein co-treated with trichostatin A co-treated with dorsomorphin co-treated with 4-(5-benzo(1,3)dioxol-5-yl-4-pyridin-2-yl-1H-imidazol-2-yl)benzamide] results in decreased expression of METTL21A mRNA (PMID 27188386)
- [NOG protein co-treated with Valproic Acid co-treated with dorsomorphin co-treated with 4-(5-benzo(1,3)dioxol-5-yl-4-pyridin-2-yl-1H-imidazol-2-yl)benzamide] results in decreased expression of METTL21A mRNA (PMID 27188386)
- [NOG protein co-treated with Valproic Acid co-treated with dorsomorphin co-treated with 4-(5-benzo(1,3)dioxol-5-yl-4-pyridin-2-yl-1H-imidazol-2-yl)benzamide] results in decreased expression of METTL22 mRNA (PMID 27188386)
- [NOG protein co-treated with entinostat co-treated with dorsomorphin co-treated with 4-(5-benzo(1,3)dioxol-5-yl-4-pyridin-2-yl-1H-imidazol-2-yl)benzamide] results in increased expression of METTL8 mRNA (PMID 27188386)
- [NOG protein co-treated with Phenylmercuric Acetate co-treated with dorsomorphin co-treated with 4-(5-benzo(1,3)dioxol-5-yl-4-pyridin-2-yl-1H-imidazol-2-yl)benzamide] results in increased expression of METTL8 mRNA (PMID 27188386)
- [NOG protein co-treated with trichostatin A co-treated with dorsomorphin co-treated with 4-(5-benzo(1,3)dioxol-5-yl-4-pyridin-2-yl-1H-imidazol-2-yl)benzamide] results in increased expression of METTL8 mRNA (PMID 27188386)
- [NOG protein co-treated with Valproic Acid co-treated with dorsomorphin co-treated with 4-(5-benzo(1,3)dioxol-5-yl-4-pyridin-2-yl-1H-imidazol-2-yl)benzamide] results in increased expression of METTL8 mRNA (PMID 27188386)
- [NOG protein co-treated with Phenylmercuric Acetate co-treated with dorsomorphin co-treated with 4-(5-benzo(1,3)dioxol-5-yl-4-pyridin-2-yl-1H-imidazol-2-yl)benzamide] results in decreased expression of METTL9 mRNA (PMID 27188386)
- [NOG protein co-treated with Valproic Acid co-treated with dorsomorphin co-treated with 4-(5-benzo(1,3)dioxol-5-yl-4-pyridin-2-yl-1H-imidazol-2-yl)benzamide] results in decreased expression of MEX3A mRNA (PMID 27188386)
- [NOG protein co-treated with entinostat co-treated with dorsomorphin co-treated with 4-(5-benzo(1,3)dioxol-5-yl-4-pyridin-2-yl-1H-imidazol-2-yl)benzamide] results in decreased expression of MEX3B mRNA (PMID 27188386)
- [NOG protein co-treated with methylmercuric chloride co-treated with dorsomorphin co-treated with 4-(5-benzo(1,3)dioxol-5-yl-4-pyridin-2-yl-1H-imidazol-2-yl)benzamide] results in increased expression of MEX3B mRNA (PMID 27188386)
- [NOG protein co-treated with Phenylmercuric Acetate co-treated with dorsomorphin co-treated with 4-(5-benzo(1,3)dioxol-5-yl-4-pyridin-2-yl-1H-imidazol-2-yl)benzamide] results in decreased expression of MEX3B mRNA (PMID 27188386)
- [NOG protein co-treated with trichostatin A co-treated with dorsomorphin co-treated with 4-(5-benzo(1,3)dioxol-5-yl-4-pyridin-2-yl-1H-imidazol-2-yl)benzamide] results in decreased expression of MEX3B mRNA (PMID 27188386)
- [NOG protein co-treated with Valproic Acid co-treated with dorsomorphin co-treated with 4-(5-benzo(1,3)dioxol-5-yl-4-pyridin-2-yl-1H-imidazol-2-yl)benzamide] results in decreased expression of MEX3B mRNA (PMID 27188386)
- [NOG protein co-treated with entinostat co-treated with dorsomorphin co-treated with 4-(5-benzo(1,3)dioxol-5-yl-4-pyridin-2-yl-1H-imidazol-2-yl)benzamide] results in decreased expression of MFAP3L mRNA (PMID 27188386)
- [NOG protein co-treated with mercuric bromide co-treated with dorsomorphin co-treated with 4-(5-benzo(1,3)dioxol-5-yl-4-pyridin-2-yl-1H-imidazol-2-yl)benzamide] results in decreased expression of MFAP3L mRNA (PMID 27188386)
- [NOG protein co-treated with Panobinostat co-treated with dorsomorphin co-treated with 4-(5-benzo(1,3)dioxol-5-yl-4-pyridin-2-yl-1H-imidazol-2-yl)benzamide] results in decreased expression of MFAP3L mRNA (PMID 27188386)
- [NOG protein co-treated with p-Chloromercuribenzoic Acid co-treated with dorsomorphin co-treated with 4-(5-benzo(1,3)dioxol-5-yl-4-pyridin-2-yl-1H-imidazol-2-yl)benzamide] results in decreased expression of MFAP3L mRNA (PMID 27188386)
- [NOG protein co-treated with Phenylmercuric Acetate co-treated with dorsomorphin co-treated with 4-(5-benzo(1,3)dioxol-5-yl-4-pyridin-2-yl-1H-imidazol-2-yl)benzamide] results in decreased expression of MFAP3L mRNA (PMID 27188386)
- [NOG protein co-treated with trichostatin A co-treated with dorsomorphin co-treated with 4-(5-benzo(1,3)dioxol-5-yl-4-pyridin-2-yl-1H-imidazol-2-yl)benzamide] results in decreased expression of MFAP3L mRNA (PMID 27188386)
- [NOG protein co-treated with Valproic Acid co-treated with dorsomorphin co-treated with 4-(5-benzo(1,3)dioxol-5-yl-4-pyridin-2-yl-1H-imidazol-2-yl)benzamide] results in decreased expression of MFAP3L mRNA (PMID 27188386)
- [NOG protein co-treated with Vorinostat co-treated with dorsomorphin co-treated with 4-(5-benzo(1,3)dioxol-5-yl-4-pyridin-2-yl-1H-imidazol-2-yl)benzamide] results in decreased expression of MFAP3L mRNA (PMID 27188386)
- [NOG protein co-treated with mercuric bromide co-treated with dorsomorphin co-treated with 4-(5-benzo(1,3)dioxol-5-yl-4-pyridin-2-yl-1H-imidazol-2-yl)benzamide] results in increased expression of MFAP5 mRNA (PMID 27188386)
- [NOG protein co-treated with Phenylmercuric Acetate co-treated with dorsomorphin co-treated with 4-(5-benzo(1,3)dioxol-5-yl-4-pyridin-2-yl-1H-imidazol-2-yl)benzamide] results in increased expression of MFAP5 mRNA (PMID 27188386)
- [NOG protein co-treated with methylmercuric chloride co-treated with dorsomorphin co-treated with 4-(5-benzo(1,3)dioxol-5-yl-4-pyridin-2-yl-1H-imidazol-2-yl)benzamide] results in increased expression of MFHAS1 mRNA (PMID 27188386)
- [NOG protein co-treated with trichostatin A co-treated with dorsomorphin co-treated with 4-(5-benzo(1,3)dioxol-5-yl-4-pyridin-2-yl-1H-imidazol-2-yl)benzamide] results in decreased expression of MFHAS1 mRNA (PMID 27188386)
- [NOG protein co-treated with belinostat co-treated with dorsomorphin co-treated with 4-(5-benzo(1,3)dioxol-5-yl-4-pyridin-2-yl-1H-imidazol-2-yl)benzamide] results in decreased expression of MFNG mRNA (PMID 27188386)
- [NOG protein co-treated with mercuric bromide co-treated with dorsomorphin co-treated with 4-(5-benzo(1,3)dioxol-5-yl-4-pyridin-2-yl-1H-imidazol-2-yl)benzamide] results in decreased expression of MFNG mRNA (PMID 27188386)
- [NOG protein co-treated with Panobinostat co-treated with dorsomorphin co-treated with 4-(5-benzo(1,3)dioxol-5-yl-4-pyridin-2-yl-1H-imidazol-2-yl)benzamide] results in decreased expression of MFNG mRNA (PMID 27188386)
- [NOG protein co-treated with p-Chloromercuribenzoic Acid co-treated with dorsomorphin co-treated with 4-(5-benzo(1,3)dioxol-5-yl-4-pyridin-2-yl-1H-imidazol-2-yl)benzamide] results in decreased expression of MFNG mRNA (PMID 27188386)
- [NOG protein co-treated with Phenylmercuric Acetate co-treated with dorsomorphin co-treated with 4-(5-benzo(1,3)dioxol-5-yl-4-pyridin-2-yl-1H-imidazol-2-yl)benzamide] results in decreased expression of MFNG mRNA (PMID 27188386)
- [NOG protein co-treated with trichostatin A co-treated with dorsomorphin co-treated with 4-(5-benzo(1,3)dioxol-5-yl-4-pyridin-2-yl-1H-imidazol-2-yl)benzamide] results in decreased expression of MFNG mRNA (PMID 27188386)
- [NOG protein co-treated with Valproic Acid co-treated with dorsomorphin co-treated with 4-(5-benzo(1,3)dioxol-5-yl-4-pyridin-2-yl-1H-imidazol-2-yl)benzamide] results in decreased expression of MFNG mRNA (PMID 27188386)
- [NOG protein co-treated with Valproic Acid co-treated with dorsomorphin co-treated with 4-(5-benzo(1,3)dioxol-5-yl-4-pyridin-2-yl-1H-imidazol-2-yl)benzamide] results in increased expression of MFSD1 mRNA (PMID 27188386)
- [NOG protein co-treated with Phenylmercuric Acetate co-treated with dorsomorphin co-treated with 4-(5-benzo(1,3)dioxol-5-yl-4-pyridin-2-yl-1H-imidazol-2-yl)benzamide] results in increased expression of MFSD6 mRNA (PMID 27188386)
- [NOG protein co-treated with trichostatin A co-treated with dorsomorphin co-treated with 4-(5-benzo(1,3)dioxol-5-yl-4-pyridin-2-yl-1H-imidazol-2-yl)benzamide] results in increased expression of MFSD6 mRNA (PMID 27188386)
- [NOG protein co-treated with Valproic Acid co-treated with dorsomorphin co-treated with 4-(5-benzo(1,3)dioxol-5-yl-4-pyridin-2-yl-1H-imidazol-2-yl)benzamide] results in increased expression of MFSD6 mRNA (PMID 27188386)
- [NOG protein co-treated with entinostat co-treated with dorsomorphin co-treated with 4-(5-benzo(1,3)dioxol-5-yl-4-pyridin-2-yl-1H-imidazol-2-yl)benzamide] results in increased expression of MGARP mRNA (PMID 27188386)
- [NOG protein co-treated with mercuric bromide co-treated with dorsomorphin co-treated with 4-(5-benzo(1,3)dioxol-5-yl-4-pyridin-2-yl-1H-imidazol-2-yl)benzamide] results in decreased expression of MGARP mRNA (PMID 27188386)
- [NOG protein co-treated with Phenylmercuric Acetate co-treated with dorsomorphin co-treated with 4-(5-benzo(1,3)dioxol-5-yl-4-pyridin-2-yl-1H-imidazol-2-yl)benzamide] results in decreased expression of MGARP mRNA (PMID 27188386)
- [NOG protein co-treated with Valproic Acid co-treated with dorsomorphin co-treated with 4-(5-benzo(1,3)dioxol-5-yl-4-pyridin-2-yl-1H-imidazol-2-yl)benzamide] results in increased expression of MGARP mRNA (PMID 27188386)
- [NOG protein co-treated with Phenylmercuric Acetate co-treated with dorsomorphin co-treated with 4-(5-benzo(1,3)dioxol-5-yl-4-pyridin-2-yl-1H-imidazol-2-yl)benzamide] results in decreased expression of MGAT4A mRNA (PMID 27188386)
- [NOG protein co-treated with trichostatin A co-treated with dorsomorphin co-treated with 4-(5-benzo(1,3)dioxol-5-yl-4-pyridin-2-yl-1H-imidazol-2-yl)benzamide] results in decreased expression of MGAT4A mRNA (PMID 27188386)
- [NOG protein co-treated with methylmercuric chloride co-treated with dorsomorphin co-treated with 4-(5-benzo(1,3)dioxol-5-yl-4-pyridin-2-yl-1H-imidazol-2-yl)benzamide] results in increased expression of MGAT4B mRNA (PMID 27188386)
- [NOG protein co-treated with Phenylmercuric Acetate co-treated with dorsomorphin co-treated with 4-(5-benzo(1,3)dioxol-5-yl-4-pyridin-2-yl-1H-imidazol-2-yl)benzamide] results in increased expression of MGAT4B mRNA (PMID 27188386)
- [NOG protein co-treated with Valproic Acid co-treated with dorsomorphin co-treated with 4-(5-benzo(1,3)dioxol-5-yl-4-pyridin-2-yl-1H-imidazol-2-yl)benzamide] results in increased expression of MGAT5 mRNA (PMID 27188386)
- [NOG protein co-treated with Phenylmercuric Acetate co-treated with dorsomorphin co-treated with 4-(5-benzo(1,3)dioxol-5-yl-4-pyridin-2-yl-1H-imidazol-2-yl)benzamide] results in decreased expression of MGAT5B mRNA (PMID 27188386)
- [NOG protein co-treated with Phenylmercuric Acetate co-treated with dorsomorphin co-treated with 4-(5-benzo(1,3)dioxol-5-yl-4-pyridin-2-yl-1H-imidazol-2-yl)benzamide] results in increased expression of MGLL mRNA (PMID 27188386)
- [NOG protein co-treated with trichostatin A co-treated with dorsomorphin co-treated with 4-(5-benzo(1,3)dioxol-5-yl-4-pyridin-2-yl-1H-imidazol-2-yl)benzamide] results in increased expression of MGST1 mRNA (PMID 27188386)
- [NOG protein co-treated with Valproic Acid co-treated with dorsomorphin co-treated with 4-(5-benzo(1,3)dioxol-5-yl-4-pyridin-2-yl-1H-imidazol-2-yl)benzamide] results in increased expression of MGST1 mRNA (PMID 27188386)
- [NOG protein co-treated with Vorinostat co-treated with dorsomorphin co-treated with 4-(5-benzo(1,3)dioxol-5-yl-4-pyridin-2-yl-1H-imidazol-2-yl)benzamide] results in increased expression of MGST1 mRNA (PMID 27188386)
- [NOG protein co-treated with entinostat co-treated with dorsomorphin co-treated with 4-(5-benzo(1,3)dioxol-5-yl-4-pyridin-2-yl-1H-imidazol-2-yl)benzamide] results in increased expression of MGST2 mRNA (PMID 27188386)
- [NOG protein co-treated with Phenylmercuric Acetate co-treated with dorsomorphin co-treated with 4-(5-benzo(1,3)dioxol-5-yl-4-pyridin-2-yl-1H-imidazol-2-yl)benzamide] results in increased expression of MGST2 mRNA (PMID 27188386)
- [NOG protein co-treated with Panobinostat co-treated with dorsomorphin co-treated with 4-(5-benzo(1,3)dioxol-5-yl-4-pyridin-2-yl-1H-imidazol-2-yl)benzamide] results in increased expression of MIA mRNA (PMID 27188386)
- [NOG protein co-treated with trichostatin A co-treated with dorsomorphin co-treated with 4-(5-benzo(1,3)dioxol-5-yl-4-pyridin-2-yl-1H-imidazol-2-yl)benzamide] results in increased expression of MIA mRNA (PMID 27188386)
- [NOG protein co-treated with Valproic Acid co-treated with dorsomorphin co-treated with 4-(5-benzo(1,3)dioxol-5-yl-4-pyridin-2-yl-1H-imidazol-2-yl)benzamide] results in increased expression of MIA mRNA (PMID 27188386)
- [NOG protein co-treated with Vorinostat co-treated with dorsomorphin co-treated with 4-(5-benzo(1,3)dioxol-5-yl-4-pyridin-2-yl-1H-imidazol-2-yl)benzamide] results in increased expression of MIA mRNA (PMID 27188386)
- [NOG protein co-treated with belinostat co-treated with dorsomorphin co-treated with 4-(5-benzo(1,3)dioxol-5-yl-4-pyridin-2-yl-1H-imidazol-2-yl)benzamide] results in decreased expression of MIAT mRNA (PMID 27188386)
- [NOG protein co-treated with entinostat co-treated with dorsomorphin co-treated with 4-(5-benzo(1,3)dioxol-5-yl-4-pyridin-2-yl-1H-imidazol-2-yl)benzamide] results in decreased expression of MIAT mRNA (PMID 27188386)
- [NOG protein co-treated with Panobinostat co-treated with dorsomorphin co-treated with 4-(5-benzo(1,3)dioxol-5-yl-4-pyridin-2-yl-1H-imidazol-2-yl)benzamide] results in decreased expression of MIAT mRNA (PMID 27188386)
- [NOG protein co-treated with p-Chloromercuribenzoic Acid co-treated with dorsomorphin co-treated with 4-(5-benzo(1,3)dioxol-5-yl-4-pyridin-2-yl-1H-imidazol-2-yl)benzamide] results in increased expression of MIAT mRNA (PMID 27188386)
- [NOG protein co-treated with Phenylmercuric Acetate co-treated with dorsomorphin co-treated with 4-(5-benzo(1,3)dioxol-5-yl-4-pyridin-2-yl-1H-imidazol-2-yl)benzamide] results in decreased expression of MIAT mRNA (PMID 27188386)
- [NOG protein co-treated with trichostatin A co-treated with dorsomorphin co-treated with 4-(5-benzo(1,3)dioxol-5-yl-4-pyridin-2-yl-1H-imidazol-2-yl)benzamide] results in decreased expression of MIAT mRNA (PMID 27188386)
- [NOG protein co-treated with Valproic Acid co-treated with dorsomorphin co-treated with 4-(5-benzo(1,3)dioxol-5-yl-4-pyridin-2-yl-1H-imidazol-2-yl)benzamide] results in decreased expression of MIAT mRNA (PMID 27188386)
- [NOG protein co-treated with Vorinostat co-treated with dorsomorphin co-treated with 4-(5-benzo(1,3)dioxol-5-yl-4-pyridin-2-yl-1H-imidazol-2-yl)benzamide] results in decreased expression of MIAT mRNA (PMID 27188386)
- [NOG protein co-treated with Valproic Acid co-treated with dorsomorphin co-treated with 4-(5-benzo(1,3)dioxol-5-yl-4-pyridin-2-yl-1H-imidazol-2-yl)benzamide] results in decreased expression of MIB2 mRNA (PMID 27188386)
- [NOG protein co-treated with trichostatin A co-treated with dorsomorphin co-treated with 4-(5-benzo(1,3)dioxol-5-yl-4-pyridin-2-yl-1H-imidazol-2-yl)benzamide] results in decreased expression of MICAL1 mRNA (PMID 27188386)
- [NOG protein co-treated with Valproic Acid co-treated with dorsomorphin co-treated with 4-(5-benzo(1,3)dioxol-5-yl-4-pyridin-2-yl-1H-imidazol-2-yl)benzamide] results in decreased expression of MICAL1 mRNA (PMID 27188386)
- [NOG protein co-treated with Valproic Acid co-treated with dorsomorphin co-treated with 4-(5-benzo(1,3)dioxol-5-yl-4-pyridin-2-yl-1H-imidazol-2-yl)benzamide] results in increased expression of MICAL2 mRNA (PMID 27188386)
- [NOG protein co-treated with methylmercuric chloride co-treated with dorsomorphin co-treated with 4-(5-benzo(1,3)dioxol-5-yl-4-pyridin-2-yl-1H-imidazol-2-yl)benzamide] results in increased expression of MICALL1 mRNA (PMID 27188386)
- [NOG protein co-treated with Panobinostat co-treated with dorsomorphin co-treated with 4-(5-benzo(1,3)dioxol-5-yl-4-pyridin-2-yl-1H-imidazol-2-yl)benzamide] results in increased expression of MICALL1 mRNA (PMID 27188386)
- [NOG protein co-treated with Phenylmercuric Acetate co-treated with dorsomorphin co-treated with 4-(5-benzo(1,3)dioxol-5-yl-4-pyridin-2-yl-1H-imidazol-2-yl)benzamide] results in increased expression of MICALL1 mRNA (PMID 27188386)
- [NOG protein co-treated with trichostatin A co-treated with dorsomorphin co-treated with 4-(5-benzo(1,3)dioxol-5-yl-4-pyridin-2-yl-1H-imidazol-2-yl)benzamide] results in increased expression of MICALL1 mRNA (PMID 27188386)
- [NOG protein co-treated with Valproic Acid co-treated with dorsomorphin co-treated with 4-(5-benzo(1,3)dioxol-5-yl-4-pyridin-2-yl-1H-imidazol-2-yl)benzamide] results in increased expression of MICALL1 mRNA (PMID 27188386)
